Maxepa
Rattus norvegicus, Comparative Toxicogenomics Database, MeSH C045153

Interactions in context:
- [Maxepa co-treated with Calcitriol] inhibits the reaction [9,10-Dimethyl-1,2-benzanthracene results in increased expression of NOS2 mRNA] (PMID 20599847)
